UDPglucose:zeatin O-beta-D-glucosyltransferase
KEGG reaction R02118

[Equation]
UDP-glucose + Zeatin <=> UDP + O-beta-D-Glucosylzeatin

[Compounds]
  UDP (C00015, C9H14N2O12P2)
  UDP-glucose (C00029, C15H24N2O17P2)
  Zeatin (C00371, C10H13N5O)
  O-beta-D-Glucosylzeatin (C03423, C16H23N5O6)

[Substrate-product pairs]
  UDP / UDP-glucose (RC00005)
  Zeatin / O-beta-D-Glucosylzeatin (RC00059)

[Pathways]
  Zeatin biosynthesis (map00908)
  Biosynthesis of secondary metabolites (map01110)

[Enzymes]
  trans-zeatin O-beta-D-glucosyltransferase (EC 2.4.1.203)

[Orthologs]
  zeatin O-glucosyltransferase (ZOG1, K13492)

[Cross-references]
  RHEA: 23227
